Organism: Homo sapiens

Receptors in cell-cell communication lists:
DRD2 (Dopamine receptor D2): listed by MetaLinksDB; metabolite binding; score 332
DRD5 (Dopamine receptor D5): listed by MetaLinksDB; metabolite binding; score 458
HTR2C (5-hydroxytryptamine receptor 2C): listed by MetaLinksDB; metabolite binding; score 411

Ligand: Epinine